Zofenopril (INN)
KEGG drug D08688
Also called: Zofenil (TN)

## Properties
Formula: C22H23NO4S2
Exact mass: 429.1069
Mol weight: 429.56

## Efficacy
Antihypertensive, Angiotensin-converting enzyme inhibitor

## Targets
ACE (CD143)

## Pathways of the targets
Renin-angiotensin system (hsa04614)

## Class
Cardiovascular agent
DG01925  Renin-angiotensin system inhibitor
DG01501  Angiotensin-converting enzyme inhibitor
DG03231  Antihypertensive
DG01501  Angiotensin-converting enzyme inhibitor

## Classification
Anatomical Therapeutic Chemical (ATC) classification > C CARDIOVASCULAR SYSTEM > C09 AGENTS ACTING ON THE RENIN-ANGIOTENSIN SYSTEM > C09A ACE INHIBITORS, PLAIN > C09AA ACE inhibitors, plain > C09AA15 Zofenopril
Drug groups > Cardiovascular agent > DG01925  Renin-angiotensin system inhibitor > DG01501  Angiotensin-converting enzyme inhibitor > DG00346  Zofenopril
Drug groups > Cardiovascular agent > DG03231  Antihypertensive > DG01501  Angiotensin-converting enzyme inhibitor > DG00346  Zofenopril
Target-based classification of drugs > Peptidases and inhibitors > Metallo peptidases > Family M2 > ACE (CD143)
Prodrugs [br08324.html]

## Comment
Active form of prodrug: Zofenoprilat
ATC code: C09AA15
Chemical structure group: DG00346

## Cross-references
CAS: 81872-10-8
PubChem: 96025371
ChEBI: 78539
LigandBox: D08688
NIKKAJI: J23.314E
